Pathway figure: Reelin's role in stabilizing the cytoskeleton
Paper: Reelin: Neurodevelopmental Architect and Homeostatic Regulator of Excitatory Synapses. Catherine R. Wasser, et al. J Biol Chem. 2017 Jan 27;292(4):1330-1338. PMC5270476, F1
Candidate Mus musculus genes, from OCR of the figure and alias matching: Vldlr, Dab1, Crk, Cdc42, Mtor, Limk1, Gsk3b

Caption: Reelin's role in stabilizing the cytoskeleton. Reelin signaling participates in axonal and dendritic outgrowth and maturation by stabilizing the cytoskeleton. A and B, microtubule stability is promoted by Reelin through VLDLR-dependent activation of Lis1 (reviewed in Refs. , , and ) (A) and inhibition of GSK-3β (reviewed in Ref. ) through activation of the Dab1/PI3K/Akt pathway, which also activates an mTOR-dependent process that promotes the outgrowth and stabilization of dendrites (reviewed in Refs. , , and ) (B). C, Reelin promotes actin stability through the ApoER2/Dab1/PI3K pathway by inducing LIMK1-dependent inactivation of cofilin (reviewed in Ref. ). D, this ApoER2/Dab1/PI3K pathway can also mediate the formation of axons by activating the RhoGTPase Cdc42 (). E, independent of PI3K, Reelin stabilizes actin by triggering C3G activation of Rap1 through Crk family proteins (Crk), which is essential for normal neocortical lamination and postnatal hippocampal dendritogenesis (, ).
